Pathway figure: Isoflavonoid biosynthetic pathway in soybean
Paper: A balance between glycitein and glyceollins governed by isoflavone 6-hydroxylase confers soybean resistance to Phytophthora sojae. Qilin Yang, et al. Proc Natl Acad Sci U S A. 2025 Dec 11;122(50). PMC12718328, F1

Caption: Isoflavonoid biosynthetic pathway in soybean. Red arrows denote the hypothesized route to glycitein from liquiritigenin, whereas green arrows denote the daidzein-derived route. Enzymatic steps catalyzed by IF6H1 (GmCYP76F17) and validated in this study are highlighted on the green branch. The isoflavone carbon-atom numbering is annotated on the daidzein structure. Abbreviations: C4H, cinnamate-4-hydroxylase; 4CL, 4-coumarate-CoA-ligase; CHS, chalcone synthase; CHI, chalcone isomerase; CHR, chalcone reductase; F6H, flavonoid 6-hydroxylase; G2/4DT, glycinol 2 or 4-dimethylallyl transferase; GLS, glyceollin synthase; IF2’H, isoflavone 2’-hydroxylase; IF6H1, isoflavone 6-hydroxylase 1; IFS, 2-hydroxyisoflavanone synthase; 2HID, 2-hydroxyisoflavanone dehydratase; I4’OMT, isoflavone 4’-O-methyltransferase; I6OMT, isoflavone 6-O-methyltransferase; IF7GT, UDP-glucose:isoflavone 7-O-glucosyltransferase; IF7MaT, malonyl-CoA:isoflavone 7-O-glucoside 6’’-O-malonyltransferase; PAL, phenylalanine ammonia-lyase
